Calmodulin sits at the center of molecular mechanisms underlying learning and memory. Its complex, and sometimes opposite, influences via the binding to various proteins are yet to be fully understood. Calcium/calmodulin-dependent protein kinase II (CaMKII) and calcineurin (CaN) both bind open calmodulin, favoring Long-term-potentiation (LTP) or depression (LTD) respectively. Neurogranin binds to the closed conformation of calmodulin and its impact on synaptic plasticity is less clear. We set up a mechanistic computational model based on allosteric principles to simulate calmodulin state transitions and its interaction with calcium ions and the three binding partners mentioned above. We simulated calcium spikes at various frequencies and show that neurogranin regulates synaptic plasticity along three modalities. At low spike frequencies, neurogranin inhibits the onset of LTD by limiting CaN activation. At intermediate frequencies, neurogranin limits LTP by precluding binding of CaMKII with calmodulin. Finally, at high spike frequencies, neurogranin promotes LTP by enhancing CaMKII autophosphorylation. While neurogranin might act as a calmodulin buffer, it does not significantly preclude the calmodulin opening by calcium. On the contrary, neurogranin synchronizes the opening of calmodulin's two lobes and promotes their activation at specific frequencies, increasing the chance of CaMKII trans-autophosphorylation. Importantly, the positive effect of neurogranin on CaMKII activation is mediated via CaN, and too few or too much CaN will abolish this effect. Furthermore, the amount of neurogranin itself differentially regulates the levels of CaN and CaMKII activities, as well as the frequencies at which the balance switch from one to the other.
Publication: Neurogranin Stimulates Ca2+/calmodulin-dependent Kinase II by Inhibiting Calcineurin at Specific Calcium Spike Frequencies | Lu Li, Massimo Lai, Stephen Cole, Nicolas Le Novère, Stuart J. Edelstein | PLOS Computational Biology , 12/ 2019 , DOI: 10.1101/597278 | Babraham Institute, Cambridge, United Kingdom Quantitative Systems Pharmacology, CERTARA, Canterbury, United Kingdom Cambridge Systems Biology Centre, University of Cambridge, Cambridge, United Kingdom aSciStance Ltd, Cambridge, United Kingdom Scipio bioscience, Paris, France | Calmodulin sits at the centre of molecular mechanisms underlying learning and memory. Its complex, and sometimes opposite influences, via the binding to various proteins, are yet to be fully understood. Calcium/calmodulin-dependent protein kinase II (CaMKII) and calcineurin (CaN) both bind open calmodulin, favouring Long-term potentiation (LTP) or depression (LTD) respectively. Neurogranin binds to the closed conformation of calmodulin and its impact on synaptic plasticity is less clear. We set up a mechanistic computational model based on allosteric principles to simulate calmodulin state transitions and its interaction with calcium ions and the three binding partners mentioned above. We simulated calcium spikes at various frequencies and show that neurogranin regulates synaptic plasticity along three modalities. At low spike frequencies, neurogranin inhibits the onset of LTD by limiting CaN activation. At intermediate frequencies, neurogranin limits LTP by precluding binding of CaMKII with calmodulin. Finally, at high spike frequencies, neurogranin promotes LTP by enhancing CaMKII autophosphorylation. While neurogranin might act as a calmodulin buffer, it does not significantly preclude the calmodulin opening by calcium. On the contrary, neurogranin synchronizes the opening of calmodulin’s two lobes and promotes their activation at specific frequencies, increasing the chance of CaMKII trans-autophosphorylation. Taken together, our study reveals dynamic regulatory roles played by neurogranin on synaptic plasticity, which provide mechanistic explanations to opposing experimental findings.

Format: SBML (L3V1)

This describes Li2019 - Neurogranin stimulates Ca/calmodulin-dependent kinase II by inhibiting Calcineurin (BioModels MODEL1903010001).